# N-acetylglucosamine transport system substrate-binding protein
KEGG ortholog K10200
Symbol: ngcE

[Pathways]
ABC transporters (map02010)

[Functional classification]
KEGG Orthology (KO) > Brite Hierarchies > Protein families: signaling and cellular processes > Transporters
Transporters > ABC transporters, prokaryotic type > Saccharide, polyol, and lipid transporters > N-Acetylglucosamine transporter

[Cross-references]
COG: COG1653
TC: 3.A.1.1.18

[References]
Schneider E. ABC transporters catalyzing carbohydrate uptake. Res Microbiol 152:303-10 (2001) doi:10.1016/S0923-2508(01)01201-3
Xiao X et al. The novel Streptomyces olivaceoviridis ABC transporter Ngc mediates uptake of N-acetylglucosamine and N,N'-diacetylchitobiose. Mol Genet Genomics 267:429-39 (2002) doi:10.1007/s00438-002-0640-2
Bertram R et al. In silico and transcriptional analysis of carbohydrate uptake systems of Streptomyces coelicolor A3(2). J Bacteriol 186:1362-73 (2004) doi:10.1128/JB.186.5.1362-1373.2004
